Graphical model of the effect of various molecules on caspase-3 dependent tumor cells death
The caspase-3/GSDME signal pathway as a switch between apoptosis and pyroptosis in cancer. Mingxia Jiang, et al. Cell Death Discov. 2020;6:112. PMC7595122, F3

Graphical model of the effect of various molecules on caspase-3 dependent tumor cells death. The tumor supressor effect produced by these molecules uses caspase-3 as the hub to link apoptosis and pyroptosis.

Possible Homo sapiens genes, matched automatically to the figure's text: CASP3, CASP9, GSDME
